MNXR123890: steroid,hydrogen-donor:oxygen oxidoreductase (9-epoxidizing)

Reaction: a reduced two electron carrier + O2 + Pregna-4,9(11)-diene-3,20-dione = 9,11alpha-epoxypregn-4-ene-3,20-dione + Acceptor + H2O
Not balanced or not checked.
Compounds:
- a reduced two electron carrier (MNXM36; metacycM:Donor-H2), H4*, charge 0, SMILES [H][*]([H])([H])[H]
- O2 (MNXM735438; chebi:15379), O2, charge 0, SMILES O=O
- Pregna-4,9(11)-diene-3,20-dione (MNXM735598; keggC:C04084), C21H28O2, charge 0, SMILES CC(=O)C1CCC2C3CCC4=CC(=O)CC[C@]4(C)C3=CC[C@]12C
- 9,11alpha-epoxypregn-4-ene-3,20-dione (MNXM3888; chebi:17206), C21H28O3, charge 0, SMILES CC(=O)[C@H]1CC[C@H]2[C@@H]3CCC4=CC(=O)CC[C@]4(C)[C@]34O[C@@H]4C[C@]12C
- Acceptor (MNXM8975; keggC:C00028)
- H2O (WATER; mnx:WATER), H2O, charge 0, SMILES [H]O[H]
EC numbers: 1.14.99.24 (steroid 9alpha-monooxygenase)

The same reaction in each source database:
- MetaCyc STEROID-9-ALPHA-MONOOXYGENASE-RXN: dioxygen + a reduced two electron carrier + pregna-4,9(11)-diene-3,20-dione => H2O + an oxidized electron carrier + 9,11-alpha-epoxypregn-4-ene-3,20-dione
- ModelSEED rxn27217 (steroid,hydrogen-donor:oxygen oxidoreductase (9-epoxidizing); STEROID-9-ALPHA-MONOOXYGENASE-RXN.c; steroid 9alpha-hydroxylase; steroid 9alpha-monooxygenase): O2 + Pregna-4,9(11)-diene-3,20-dione + Donor-H2 = H2O + 9,11alpha-Epoxypregn-4-ene-3,20-dione + Acceptor
